A drug

[Properties]
* Component: Pinellia tuber, Poria sclerotium, Cnidium rhizome, Citrus unshiu peel, Japanese angelica root, Uncaria hook, Bupleurum root, Glycyrrhiza, (Atractylodes rhizome | Atractylodes lancea rhizome)

[Efficacy]
* Sedative-hypnotic

The drug described above: Yokukansankachimpihange extract (JP19)
KEGG drug D07050
Also called: Yokukansankachimpihange

[Classification]
* Therapeutic category of drugs in Japan > 5  Crude drugs and Chinese medicine formulations > 52  Traditional Chinese medicines > 520  Traditional Chinese medicines > 5200  Traditional Chinese medicines
* Classification of Japanese OTC drugs > Kampo preparations > 78 Kampo formulas (210 formulas)
* Risk category of Japanese OTC drugs > Second-class OTC drugs > TCM formulas > Yokukansankachimpihange
* Traditional Chinese Medicine in Japan > Formulas > Formulas for Qi > Sedative formulas
* Drugs listed in the Japanese Pharmacopoeia > Crude drugs

[Comment]
* Therapeutic category: 5200
* Product: D07050<JP>

[Cross-references]
* PubChem: 51091392
